Curated chemical-gene interactions, Comparative Toxicogenomics Database
Organism: organism not stated

Interactions in context:
- the compound inhibits the reaction [CYP2C9 protein results in increased hydroxylation of Phenytoin] (PMID 34998822)

Compound: thymoquinone (MeSH C003466)
